A compound

## Properties
* Formula: C46H78NO8P
* Exact mass: 803.5465
* Mol weight: 804.09

## Reactions
* CDP-2,3-bis-(O-geranylgeranyl)-sn-glycerol + L-Serine <=> CMP + this compound (R10255, EC 2.7.8.38)

## Pathways
* Glycerophospholipid metabolism (map00564)
* Biosynthesis of secondary metabolites (map01110)

The compound described above: 2,3-Bis-(O-geranylgeranyl)-sn-glycero-1-phospho-L-serine
KEGG compound C20466

## Cross-references
* PubChem: 163312203
* ChEBI: 71591
